PARP16: pathway-derived functional interactions
Reactome functional interaction network. Organism: Homo sapiens.

PARP16 is acted on by [expression control] BCLAF1.